Events in order:
1. Molecular initiating event: Agonism, Androgen receptor [molecular level]
2. Key event: Altered, Transcription of genes by the androgen receptor [tissue level]
3. Key event: Decreased, Apoptosis (Epithelial Cells) [cellular level]
4. Key event: Inflamatory events in light-exposed tissues [organ level]
5. Key event: Increase, Androgen receptor protein expression/abundance [cellular level]
6. Key event: Increased, Invasion [cellular level]
7. Key event: Alterations, Cellular proliferation / hyperplasia [tissue level]
8. Key event: prostatic intraepithelial neoplasia [tissue level]
9. Adverse outcome: Prostate cancer [individual level]

Causal links:
- Agonism, Androgen receptor -> Altered, Transcription of genes by the androgen receptor (adjacent, evidence high, quantitative understanding high)
- Agonism, Androgen receptor -> Decreased, Apoptosis (Epithelial Cells) (adjacent, evidence high, quantitative understanding high)
- Agonism, Androgen receptor -> Inflamatory events in light-exposed tissues (adjacent, evidence high, quantitative understanding high)
- Altered, Transcription of genes by the androgen receptor -> Increase, Androgen receptor protein expression/abundance (adjacent, evidence high, quantitative understanding high)
- Decreased, Apoptosis (Epithelial Cells) -> Alterations, Cellular proliferation / hyperplasia (adjacent, evidence high, quantitative understanding high)
- Inflamatory events in light-exposed tissues -> Increased, Invasion (adjacent, evidence high, quantitative understanding high)
- Inflamatory events in light-exposed tissues -> prostatic intraepithelial neoplasia (adjacent, evidence high, quantitative understanding high)
- Increase, Androgen receptor protein expression/abundance -> Alterations, Cellular proliferation / hyperplasia (adjacent, evidence high, quantitative understanding high)
- Alterations, Cellular proliferation / hyperplasia -> prostatic intraepithelial neoplasia (adjacent, evidence moderate, quantitative understanding moderate)
- prostatic intraepithelial neoplasia -> Prostate cancer (adjacent, evidence high, quantitative understanding high)

Name: Androgen receptor activation leading to prostate cancer
Adverse outcome pathway 495, AOP-Wiki

Evidence for chemical initiation (Agonism, Androgen receptor):
Characterization of chemical properties: Androgen receptor binding chemicals can be grouped into two broad structural domains, steroidal and non-steroidal (Yin et al. 2003). Steroidal androgens consist primarily of testosterone and its derivatives (Yin et al. 2003). Many of the non-steroidal AR binding chemicals studied are derivatives of well known non-steroidal AR antagonists like bicalutamide, hydroxyflutamide, and nilutamide (Yin et al. 2003). Nonetheless, a number of QSARs and SARs that consider AR binding of both these pharmaceutical agents as well as environmental chemicals have been developed (Waller et al. 1996; Serafimova et al. 2002; Todorov et al. 2011; Hong et al. 2003; Bohl et al. 2004). However, it has been shown that very minor structural differences can dramatically impact function as either an agonist or antagonist (Yin et al. 2003; Bohl et al. 2004; Norris et al. 2009), making it difficult at present to predict agonist versus antagonist activity based on chemical structure alone.
In vivo considerations: A variety of steroidal androgens can be converted to estrogens in vitro through the action of cytochrome P450 19 (aromatase). Structures subject to aromatization may behave in vivo as estrogens despite exhibiting potent androgen receptor agonism in vitro.

Known modulating factors:
调制系数 （MF） | 影响或结果 | 涉及的 KER
| |